phosphorylase kinase (EC 2.7.11.19): catalytic mechanism

Eukaryotic protein kinases catalyse the transfer of ATP-gamma phosphate to serine, threonine and tyrosine residues on specific target proteins. The family of protein kinases represents one of the largest protein superfamilies, and structures of active kinases show similar conformations in key regions involved in ATP and protein substrate recognition domains. Phosphorylase kinase, the first protein kinase to be discovered, catalyses the phosphorylation of a single serine residue, Ser14 of inactive phosphorylase B (GPb). Phosphorylation converts the protein to active glycogen phosphorylase A (GPa), which catalyses glycogen degredation.
Reference protein: Phosphorylase b kinase gamma catalytic chain, skeletal muscle/heart isoform, PHKG1 (P00518) of Oryctolagus cuniculus (Rabbit)
Reaction: L-serine residue (CHEBI:29999) + ATP(4-) (CHEBI:30616) => ADP(3-) (CHEBI:456216) + O-phospho-L-serine(2-) residue (CHEBI:83421) + hydron (CHEBI:15378)

Catalytic residues:
- Asn155 (Asn154 in PDB 2phk chain A, CATH 1.10.510.10): metal ligand
- Lys152 (Lys151 in PDB 2phk chain A, CATH 1.10.510.10): electrostatic stabiliser, hydrogen bond donor
- Thr187 (Thr186 in PDB 2phk chain A, CATH 1.10.510.10): activator, hydrogen bond donor
- Asp150 (Asp149 in PDB 2phk chain A, CATH 1.10.510.10): hydrogen bond acceptor, hydrogen bond donor, proton acceptor, proton donor
- Asp168 (Asp167 in PDB 2phk chain A, CATH 1.10.510.10): metal ligand

Mechanism proposal 1 (rating 3 of 3): Asp149 deprotonates the protein substrate hydroxyl group, initiating nucleophilic attack upon the gamma-phosphate of ATP in a substitution reaction that eliminates ADP. The phosphorylated protein deprotonates Asp149 [PMID:10545198].
Step 1. Asp149 deprotonates the protein substrate hydroxyl group, which initiates a nucleophilic attack upon the gamma-phosphate of ATP in a substitution reaction that eliminates ADP.
Step 2. The phosphorylated protein deprotonates Asp149.
Chemical components: intermediate terminated, overall product formed, bimolecular nucleophilic substitution, native state of enzyme regenerated, overall reactant used, intermediate formation, proton transfer
References: Two structures of the catalytic domain of phosphorylase kinase: an active protein kinase complexed with substrate analogue and product (PMID:7663944); Catalytic mechanism of phosphorylase kinase probed by mutational studies. (PMID:10545198); The crystal structure of a phosphorylase kinase peptide substrate complex: kinase substrate recognition (PMID:9362479)
